Organism: Arabidopsis thaliana
EC: 2.1.3.2

## Reactions catalysed
Carbamoyl phosphate + L-Aspartic acid => N-Carbamoyl-L-aspartate + Phosphate

Enzyme or complex: Aspartate carbamoyltransferase (Aspartate carbamoyltransferase, chloroplastic, PYRB, UniProt P49077)